# dTDP-D-desosamine biosynthesis
KEGG module M00797
Class: Pathway modules > Biosynthesis of terpenoids and polyketides > Polyketide sugar unit biosynthesis

Reaction steps:
1. dTDP-4-oxo-6-deoxy-D-glucose => dTDP-4-amino-4,6-dideoxy-D-glucose. dTDP-4-amino-4,6-dideoxy-D-glucose + 2-Oxoglutarate <=> dTDP-4-oxo-6-deoxy-D-glucose + L-Glutamate (R02773, EC 2.6.1.33); catalysed by dTDP-4-amino-4,6-dideoxy-D-glucose transaminase (desI, eryCIV, K13308).
2. dTDP-4-amino-4,6-dideoxy-D-glucose => dTDP-3-oxo-4,6-dideoxy-D-glucose. dTDP-4-amino-4,6-dideoxy-D-glucose + S-Adenosyl-L-methionine + Reduced acceptor <=> dTDP-3-oxo-4,6-dideoxy-D-glucose + Ammonia + L-Methionine + 5'-Deoxyadenosine + Acceptor (R08583, EC 4.3.1.30); catalysed by dTDP-4-amino-4,6-dideoxy-D-glucose ammonia-lyase (desII, eryCV, K13309).
3. dTDP-3-oxo-4,6-dideoxy-D-glucose => dTDP-3-amino-3,4,6-trideoxy-D-glucose. dTDP-3-oxo-4,6-dideoxy-D-glucose + L-Glutamate <=> dTDP-3-amino-3,4,6-trideoxy-D-glucose + 2-Oxoglutarate (R06426, EC 2.6.1.106); catalysed by dTDP-3-amino-3,4,6-trideoxy-alpha-D-glucose transaminase (desV, eryCI, K13310), dTDP-3-amino-2,3,6-trideoxy-4-keto-D-glucose/dTDP-3-amino-3,4,6-trideoxy-alpha-D-glucose/dTDP-2,6-dideoxy-D-kanosamine transaminase (evaB, megDII, K16436).
4. dTDP-3-amino-3,4,6-trideoxy-D-glucose => dTDP-D-desosamine. dTDP-3-amino-3,4,6-trideoxy-D-glucose + 2 S-Adenosyl-L-methionine <=> dTDP-D-desosamine + 2 S-Adenosyl-L-homocysteine (R06427, EC 2.1.1.234); catalysed by dTDP-3-amino-3,4,6-trideoxy-alpha-D-glucopyranose N,N-dimethyltransferase (desVI, eryCVI, K13311), dTDP-3-amino-2,3,6-trideoxy-4-keto-D-glucose/dTDP-3-amino-3,4,6-trideoxy-alpha-D-glucopyranose N,N-dimethyltransferase (megDIII, K13326).

Required orthologs, block by block:
1. dTDP-4-amino-4,6-dideoxy-D-glucose transaminase (desI, eryCIV, K13308)
2. dTDP-4-amino-4,6-dideoxy-D-glucose ammonia-lyase (desII, eryCV, K13309)
3. dTDP-3-amino-3,4,6-trideoxy-alpha-D-glucose transaminase (desV, eryCI, K13310) or dTDP-3-amino-2,3,6-trideoxy-4-keto-D-glucose/dTDP-3-amino-3,4,6-trideoxy-alpha-D-glucose/dTDP-2,6-dideoxy-D-kanosamine transaminase (evaB, megDII, K16436)
4. dTDP-3-amino-3,4,6-trideoxy-alpha-D-glucopyranose N,N-dimethyltransferase (desVI, eryCVI, K13311) or dTDP-3-amino-2,3,6-trideoxy-4-keto-D-glucose/dTDP-3-amino-3,4,6-trideoxy-alpha-D-glucopyranose N,N-dimethyltransferase (megDIII, K13326)

Logical definition:
K13308 K13309 (K13310,K16436) (K13311,K13326)

Organisms with the complete set:
* 5 genomes: Bacteria 5
* Including Streptomyces cyaneofuscatus, Saccharopolyspora erythraea, Micromonospora carbonacea, Micromonospora sp. SH-82, Actinopolyspora erythraea

Pathways:
* Polyketide sugar unit biosynthesis (map00523)
* Metabolic pathways (map01100)
* Biosynthesis of secondary metabolites (map01110)
* Biosynthesis of nucleotide sugars (map01250)

Reaction modules:
* RM035  Transamination and N,N-dimethylation in polyketide biosynthesis
* RM037  Deoxygenation (transamination and deamination) in deoxysugar biosynthesis
